Versicolorin A
KEGG compound C20583

## Properties
  Formula: C18H10O7
  Exact mass: 338.0427
  Mol weight: 338.27

## Reactions
  Versicolorin B + Oxygen + NADPH + H+ <=> Versicolorin A + NADP+ + 2 H2O (R10479)
  Versicolorin A <=> 6-Demethylsterigmatocystin (R10481)

## Pathways
  Aflatoxin biosynthesis (map00254)
  Metabolic pathways (map01100)
  Biosynthesis of secondary metabolites (map01110)

## Modules
  Aflatoxin biosynthesis, malonyl-CoA => aflatoxin B1 (M00937)

## Cross-references
  CAS: 6807-96-1
  PubChem: 172232320
